Thyroxine (T4) in serum, Decreased leads to Reduced, Anterior swim bladder inflation
Key event relationship 1039, AOP-Wiki
Upstream event: Thyroxine (T4) in serum, Decreased
Downstream event: Reduced, Anterior swim bladder inflation

Taxa (evidence): zebrafish, fathead minnow
Life stages: Larvae (high)
Sex: Unspecific (moderate)

Part of:
- Thyroperoxidase inhibition leading to increased mortality via reduced anterior swim bladder inflation (AOP 159)

Description:
Reduced T4 levels in serum prohibit local production of active T3 hormone by deiodinases expressed in the target tissues. There is evidence suggesting that anterior swim bladder inflation relies on increased thyroid hormone levels at this specific developmental time point.

Weight of evidence:
There is convincing evidence that decreased T4 levels result in impaired anterior chamber inflation, but the underlying mechanisms are not completely understood. A convincing linear quantitative relationship between reduced T4 levels and reduced anterior chamber volume was shown in zebrafish across exposure to a limited set of three compounds. Therefore the evidence supporting this KER can be considered moderate.

Biological plausibility:
Thyroid hormones are known to be involved in development, especially in metamorphosis in amphibians and in embryonic-to-larval transition (Liu and Chan, 2002) and larval-to-juvenile transition (Brown et al., 1997) in fish. The formation of the anterior chamber coincides with the second transition phase (Winata et al., 2009) and with a peak in T4 synthesis (Chang et al., 2012) suggesting that anterior inflation is under thyroid hormone regulation. Since most of the more biologically active T3 originates from the conversion of T4, decreased circulatory T4 levels are plausibly linked to reduced anterior chamber inflation.

Empirical evidence:
- Chang et al. (2012) observed an increase of whole body T4 concentrations in zebrafish larvae at 21 days post fertilization, corresponding to the timing of anterior swim bladder inflation.
- Nelson et al. (2016) showed reduced whole body T4 levels at 6 days post fertilization and delayed anterior inflation (lower proportion of inflation at 14 dpf compared to controls) after exposure of fathead minnow embryos to 2-mercaptobenzothiazole. All anterior chambers eventually inflated but their size was reduced and morphology deviated.
- Stinckens et al. (2016) showed reduced whole body T4 levels both at 5 (before anterior inflation) and 32 days post fertilization (after anterior inflation) when zebrafish were exposed to 2-mercaptobenzothiazole (a thyroperoxidase inhibitor) from 0 to 32 days post fertilization. A large percentage of MBT-exposed fish had an uninflated anterior swim bladder, although some recovery was observed over time.
- Stinckens et al. (2016) further showed a significant correlation between whole body T4 levels and anterior chamber volume, with reduced T4 levels leading to smaller anterior chambers.
- Stinckens et al. (2020) established a significant correlation between reduced whole body T4 levels and reduced anterior chamber volume in 32 day old zebrafish across two compound exposures. This includes methimazole and propylthiouracil, two inhibitors of TH synthesis. Godfrey et al. (2017) also observed impaored anterior chamber inflation after exposure of zebrafish to Methimazole. Stinckens et al. (2020) continued the follow-up until 32 dpf and observed no recovery.
- Chopra et al. (2019) found that a nonsense mutation of the duox gene, coding for the enzyme dual oxidase, another enzyme that is important for TH synthesis since it provides hydrogen peroxide for iodide oxidation, resulted in decreased intrafollicular T4 levels and impaired anterior chamber inflation until at least 54 dpf in zebrafish. It should be noted that dual oxidase is not only involved in thyroid hormone synthesis, but also in the production of reactive oxygen species (ROS) (Flores et al. 2010; Niethammer et al. 2009). In zebrafish, ROS can also be induced e.g. by copper (Zhou et al. 2016), which has also been shown to impair swim bladder development (Xu et al. 2017). Impaired production of ROS after dual oxidase knockdown may contribute to an impairment of swim bladder development.

Uncertainties and inconsistencies:
Reduced anterior chamber inflation upon disruption of the thyroid hormone system is in most cases, but not always, accompanied by reduced whole body T3 levels. Stinckens et al. (2016) found a consistent relationship between reduced whole body T4 levels, but not T3 levels, and reduced anterior chamber inflation after exposure to 2-mercaptobenzothiazole (MBT). Possibly, local T4 levels in the swim bladder tissue were too low to allow for enough local activation to T3. This relates to the general uncertainty on serum versus tissue TH levels. Alternatively, differences in timing between T3/T4 measurements (at 120hpf and 32dpf), the moment when there is a need for T3 to inflate the swim bladder (unknown but probably in between 120hpf and 32dpf) and the observation of the phenotype (32dpf), could lead to the hypothesis that T3 concentration was reduced in between the two measurements. There is also a possibility that the effect of MBT on anterior chamber inflation is not directly caused by decreased thyroid hormone levels, but rather by another mechanism such as oxidative stress. MBT is known to elevate the production of reactive oxygen species (ROS) levels in fish cells (Zeng et al., 2016). In general, chemicals may have multiple modes of action and effects on autophagy, ROS, cardiac function may impact swim bladder inflation.
The mechanism through which reduced T4 hormone concentrations in serum result in anterior chamber inflation impairment is not yet understood. The anterior chamber is formed by evagination from the cranial end of the posterior chamber (Robertson et al., 2007, Winata et al., 2009). Several hypotheses could explain effects on anterior chamber inflation due to reduced T4 levels:
- Evagination from the posterior chamber could be impaired. Villeneuve et al. (unpublished results) showed that although the anterior bud was present after exposure to a deiodinase 2 inhibitor, the anterior chamber did not inflate.
- The formation of the tissue layers of the anterior swim bladder could be affected, although Villeneuve et al. (unpublished results) observed intact tissue layers of the anterior swim bladder after exposure to a deiodinase 2 inhibitor.
- The anterior chamber is inflated with gas from the posterior chamber through the communicating duct. Impaired gas exchange between the two chambers could be at the basis of impaired anterior inflation. Both Nelson et al. (2016) and Stinckens et al. (2016) found that posterior chambers were larger when anterior chambers were smaller or not inflated at all. The sum of the areas of the posterior and anterior chambers remained constant independent of inflation of the anterior chamber (Stinkens et al., 2016). These results suggest retention of the gas in the posterior chamber.
- Since gas exchange relies on a functional communicating duct between the posterior and anterior chamber, and the communicating duct is known to progressively narrow and eventually close during development, a dysfunctional communicating duct or a closure prior to anterior inflation could inhibit inflation. However, Villeneuve et al. (unpublished results) showed that the communicating duct was anatomically intact and open after exposure to iopanoic acid (a deiodinase 2 inhibitor), still leading to impaired anterior inflation.
- Lactic acid production which is essential for producing gas to fill the swim bladder could be affected, although the observation that the total amount of gas in both chambers is not affected when anterior inflation is impaired seems to contradict this (Stinckens et al., 2016).
- Possibly there is an effect on the production of surfactant, which is crucial to maintain the surface tension necessary for swim bladder inflation.
- Reinwald et al. (2021) showed that T3 and propylthiouracil treatment of zebrafish embryos altered expression of genes involved in muscle contraction and functioning in an opposing fashion. The authors suggested impaired muscle function as an additional key event between decreased T3 levels and reduced swim bladder inflation.
In some cases indirect effects may play a role in the impact of chemical exposure or genetic knockdown/knockout on swim bladder inflation. For example, dual oxidase also plays a role in oxidative stress.

Quantitative understanding:
Stinckens et al. (2016) showed a significant linear quantitative relationship between whole body T4 levels and anterior chamber volume (measured as surface in 2D images) in 32 day old juvenile zebrafish, with reduced T4 levels leading to smaller anterior chambers after continuous exposure to 2-mercaptobenzothiazole, a thyroid hormone synthesis inhibitor.
Stinckens et al. (2020, supplementary information) established a significant linear quantitative relationship between reduced T4 levels and reduced anterior chamber volume (measured as surface in 2D images) in 32 day old juvenile zebrafish across two compound exposures. This includes methimazole and propylthiouracil, two inhibitors of TH synthesis.

Feedback loops:
Reduced anterior chamber inflation upon disruption of the thyroid hormone system is consistently accompanied by reduced whole body T4 levels when fish are exposed to thyroid hormone synthesis inhibitors. however, when fish are exposed to deiodinase inhibitors, in the absence of feedback processes, stable T4 levels would be expected. Stable T4 levels were indeed observed in 14, 21 and 32 day old zebrafish exposed to iopanoic acid, a deiodinase inhibitor. While Cavallin et al. (2017) found a consistent relationship between reduced whole body T3 levels, and reduced anterior chamber inflation after exposure of fathead minnows to iopanoic acid, they observed increased T4 levels. Possibly, the inhibition of the conversion of T4 to T3 resulted in a compensatory mechanism that increased T4 levels. This was accompanied by increases of deiodinase 2 and 3 mRNA levels, which also indicate a compensatory response to deiodinase inhibition.

Taxonomic applicability:
Taxonomic: Teleost fish can be divided in two groups according to swim bladder morphology: physoclistous (e.g., yellow perch, sea bass, striped bass) and physostomus (e.g., zebrafish and fathead minnow). Physostomus fish retain a duct between the digestive tract and the swim bladder during adulthood allowing them to gulp air at the surface to fill the swim bladder. In contrast, in physoclistous fish, once initial inflation by gulping atmospheric air at the water surface has occurred, the swim bladder is closed off from the digestive tract and swim bladder volume is regulated by gas secretion into the swim bladder (Woolley and Qin, 2010). The evidence for impaired inflation of the anterior chamber of the swim bladder currently comes from work on zebrafish and fathead minnow (Stinckens et al., 2016; Nelson et al., 2016; Cavallin et al., 2017; Godfrey et al., 2017; Stinckens et al., 2020). While zebrafish and fathead minnows are physostomous fish with a two-chambered swim bladder, the Japanese rice fish (Oryzias latipes) is a physoclistous fish with a single chambered swim bladder that inflates during early development. This KER is not applicable to such fish species. Therefore, the current key event is plausibly applicable to physostomous fish in general.
Life stage: The anterior chamber inflates during a specific developmental time frame. In zebrafish, the anterior chamber inflates around 21 days post fertilization (dpf) which is during the larval stage. In the fathead minnow, the anterior chamber inflates around 14 dpf, also during the larval stage. Therefore this KER is only applicable to the larval life stage.
Sex: This KE/KER plausibly applicable to both sexes. Sex differences are not often investigated in tests using early life stages of fish. For zebrafish and fathead minnow, it is currently unclear whether sex-related differences are important in determining the magnitude of the changes in this KE/KER. Different fish species have different sex determination and differentiation strategies. Zebrafish do not have identifiable heteromorphic sex chromosomes and sex is determined by multiple genes and influenced by the environment (Nagabhushana and Mishra, 2016). Zebrafish are undifferentiated gonochorists since both sexes initially develop an immature ovary (Maack and Segner, 2003). Immature ovary development progresses until approximately the onset of the third week. Later, in female fish immature ovaries continue to develop further, while male fish undergo transformation of ovaries into testes. Final transformation into testes varies among male individuals, however finishes usually around 6 weeks post fertilization. Since the anterior chamber inflates around 21 days post fertilization in zebrafish, sex differences are expected to play a minor role. Fathead minnow gonad differentiation also occurs during larval development. Fathead minnows utilize a XY sex determination strategy and markers can be used to genotype sex in life stages where the sex is not yet clearly defined morphologically (Olmstead et al., 2011). Ovarian differentiation starts at 10 dph followed by rapid development (Van Aerle et al., 2004). At 25 dph germ cells of all stages up to the primary oocytes stage were present and at 120 dph, vitellogenic oocytes were present. The germ cells (spermatogonia) of the developing testes only entered meiosis around 90–120 dph. Mature testes with spermatozoa are present around 150 dph. Since the anterior chamber inflates around 14 days post fertilization (9 dph) in fathead minnows, sex differences are expected to play a minor role in the current AOP.

References:
Alt, B., Reibe, S., Feitosa, N.M., Elsalini, O.A., Wendl, T., Rohr, K.B., 2006. Analysis of origin and growth of the thyroid gland in zebrafish. Dev. Dyn. 235, 1872–1883, http://dx.doi.org/10.1002/dvdy.20831.
Brown, C.L., Doroshov, S.I., Nunez, J.M., Hadley, C., Vaneenennaam, J., Nishioka, R.S. and Bern, H.A. 1988. Maternal triiodothyronine injections cause increases in swimbladder inflation and survival rates in larval striped bass, Morone saxatilis. J. Exp. Zool. 248: 168–176.
Brown, C.L., Sullivan, C.V., Bern, H.A. and Dickhoff, W.W. 1987. Occurrence of thyroid hormones in early developmental stages of teleost fish. Trans. Am. Fish. Soc. Symp. 2: 144–150.
Brown, D.D., 1997. The role of thyroid hormone in zebrafish and axolotl development. Proc. Natl. Acad. Sci. U. S. A. 94, 13011–13016, http://dx.doi.org/ 10.1073/pnas.94.24.13011.
Campinho, M.A., Saraiva, J., Florindo, C., Power, D.M., 2014. Maternal Thyroid Hormones Are Essential for Neural Development in Zebrafish. Molecular Endocrinology 28, 1136-1149.
Cavallin, J.E., Ankley, G.T., Blackwell, B.R., Blanksma, C.A., Fay, K.A., Jensen, K.M., Kahl, M.D., Knapen, D., Kosian, P.A., Poole, S.T., Randolph, E.C., Schroeder, A.L., Vergauwen, L., Villeneuve, D.L., 2017. Impaired swim bladder inflation in early life stage fathead minnows exposed to a deiodinase inhibitor, iopanoic acid. Environmental Toxicology and Chemistry 36, 2942-2952.
Chang, J., Wang, M., Gui, W., Zhao, Y., Yu, L., Zhu, G., 2012. Changes in thyroid hormone levels during zebrafish development. Zool. Sci. 29, 181–184, http:// dx.doi.org/10.2108/zsj.29.181.
Chopra, K., Ishibashi, S., Amaya, E., 2019. Zebrafish duox mutations provide a model for human congenital hypothyroidism. Biology Open 8(2):bio.037655, DOI:10.1242/bio.037655.
Elsalini, O.A., Rohr, K.B., 2003. Phenylthiourea disrupts thyroid function in developing zebrafish. Dev. Genes Evol. 212, 593–598, http://dx.doi.org/10. 1007/s00427-002-0279-3.
Flores MV, Crawford KC, Pullin LM, Hall CJ, Crosier KE, Crosier PS. 2010. Dual oxidase in the intestinal epithelium of zebrafish larvae has anti-bacterial properties. Biochemical and Biophysical Research Communications. 400(1):164-168.
Godfrey, A., Hooser, B., Abdelmoneim, A., Horzmann, K.A., Freemanc, J.L., Sepulveda, M.S., 2017. Thyroid disrupting effects of halogenated and next generation chemicals on the swim bladder development of zebrafish. Aquatic Toxicology 193, 228-235.
Hsu, C.W., Tsai, S.C., Shen, S.C., Wu, S.M., 2014. Profiles of thyrotropin, thyroid hormones, follicular cells and type I deiodinase gene expression during ontogenetic development of tilapia larvae and juveniles. Fish Physiology and Biochemistry 40, 1587-1599.
Liu, Y.W., Chan, W.K., 2002. Thyroid hormones are important for embryonic to larval transitory phase in zebrafish. Differentiation 70, 36–45, http://dx.doi. org/10.1046/j.1432-0436.2002.700104.x.
Nagabhushana A, Mishra RK. 2016. Finding clues to the riddle of sex determination in zebrafish. Journal of Biosciences. 41(1):145-155.
Nelson KR, Schroeder AL, Ankley GT, Blackwell BR, Blanksma C, Degitz SJ, Flynn KM, Jensen KM, Johnson RD, Kahl MD, Knapen D, Kosian PA, Milsk RY, Randolph EC, Saari T, Stinckens E, Vergauwen L, Villeneuve DL. 2016. Impaired anterior swim bladder inflation following exposure to the thyroid peroxidase inhibitor 2-mercaptobenzothiazole – Part I: fathead minnow. Aquatic Toxicology 173: 192-203.
Niethammer P, Grabher C, Look AT, Mitchison TJ. 2009. A tissue-scale gradient of hydrogen peroxide mediates rapid wound detection in zebrafish. Nature. 459(7249):996-U123.
Olmstead AW, Villeneuve DL, Ankley GT, Cavallin JE, Lindberg-Livingston A, Wehmas LC, Degitz SJ. 2011. A method for the determination of genetic sex in the fathead minnow, pimephales promelas, to support testing of endocrine-active chemicals. Environmental Science & Technology. 45(7):3090-3095.
Power DM, Llewellyn L, Faustino M, Nowell MA, Björnsson BT, Einarsdottir IE, Canario AV, Sweeney GE. Thyroid hormones in growth and development of fish. Comp Biochem Physiol C Toxicol Pharmacol. 2001 Dec; 130(4):447-59.
Reider, M., Connaughton, V.P., 2014. Effects of Low-Dose Embryonic Thyroid Disruption and Rearing Temperature on the Development of the Eye and Retina in Zebrafish. Birth Defects Res. Part B Dev. Reprod. Toxicol. 101, 347–354, http://dx.doi.org/10.1002/bdrb.21118.
Reinwald H, Konig A, Ayobahan SU, Alvincz J, Sipos L, Gockener B, Bohle G, Shomroni O, Hollert H, Salinas G et al. 2021. Toxicogenomic fin(ger)prints for thyroid disruption aop refinement and biomarker identification in zebrafish embryos. Science of the Total Environment. 760.
Roberston, G.N., McGee, C.A.S., Dumbarton, T.C., Croll, R.P., Smith, F.M., 2007. Development of the swim bladder and its innervation in the zebrafish, Danio rerio. J. Morphol. 268, 967–985, http://dx.doi.org/10.1002/jmor.
Ruuskanen, S., Hsu, B.Y., 2018. Maternal Thyroid Hormones: An Unexplored Mechanism Underlying Maternal Effects in an Ecological Framework. Physiological and Biochemical Zoology 91, 904-916.
Stinckens E, Vergauwen L, Schroeder AL, Maho W, Blackwell BR, Witters H, Blust R, Ankley GT, Covaci A, Villeneuve DL, Knapen D. 2016. Impaired anterior swim bladder inflation following exposure to the thyroid peroxidase inhibitor 2-mercaptobenzothiazole – Part II: zebrafish. Aquatic Toxicology 173:204-217.
Stinckens, E., Vergauwen, L., Ankley, G.T., Blust, R., Darras, V.M., Villeneuve, D.L., Witters, H., Volz, D.C., Knapen, D., 2018. An AOP-based alternative testing strategy to predict the impact of thyroid hormone disruption on swim bladder inflation in zebrafish. Aquatic Toxicology 200, 1-12.
Stinckens, E., Vergauwen, L., Blackwell, B.R., Anldey, G.T., Villeneuve, D.L., Knapen, D., 2020. Effect of Thyroperoxidase and Deiodinase Inhibition on Anterior Swim Bladder Inflation in the Zebrafish. Environmental Science & Technology 54, 6213-6223.
Uchida, D., Yamashita, M., Kitano, T., Iguchi, T., 2002. Oocyte apoptosis during the transition from ovary-like tissue to testes during sex differentiation of juvenile zebrafish. Journal of Experimental Biology 205, 711-718.
van Aerle R, Runnalls TJ, Tyler CR. 2004. Ontogeny of gonadal sex development relative to growth in fathead minnow. Journal of Fish Biology. 64(2):355-369.
Walpita, C.N., Van der Geyten, S., Rurangwa, E., Darras, V.M., 2007. The effect of 3,5,3′-triiodothyronine supplementation on zebrafish (Danio rerio) embryonic development and expression of iodothyronine deiodinases and thyroid hormone receptors. Gen. Comp. Endocrinol. 152, 206–214, http://dx.doi.org/ 10.1016/j.ygcen.2007.02.020.
Winata, C.L., Korzh, S., Kondrychyn, I., Zheng, W., Korzh, V., Gong, Z., 2009. Development of zebrafish swimbladder: the requirement of Hedgehog signaling in specification and organization of the three tissue layers. Dev. Biol. 331, 222–236, http://dx.doi.org/10.1016/j.ydbio.2009.04.035.
Woolley LD, Qin JG. 2010. Swimbladder inflation and its implication to the culture of marine finfish larvae. Reviews in Aquaculture. 2(4):181-190.
Xu JP, Zhang RT, Zhang T, Zhao G, Huang Y, Wang HL, Liu JX. 2017. Copper impairs zebrafish swimbladder development by down-regulating wnt signaling. Aquatic Toxicology. 192:155-164.
Zeng FX, Sherry JP, Bols NC. 2016. Evaluating the toxic potential of benzothiazoles with the rainbow trout cell lines, rtgill-w1 and rtl-w1. Chemosphere. 155:308-318.
Zhou XY, Zhang T, Ren L, Wu JJ, Wang WM, Liu JX. 2016. Copper elevated embryonic hemoglobin through reactive oxygen species during zebrafish erythrogenesis. Aquatic Toxicology. 175:1-11.